Target: INPP5A
Class: enzyme
Family: Inositol polyphosphate phosphatases
Genes: human INPP5A; mouse Inpp5a; rat Inpp5a

Ligands:
1. compound 5 [Noble et al., 1992] (inhibitor, inhibition; pKi 5.9; human)